Relations of Homo sapiens OR7C2 in Comparative Toxicogenomics Database, through Pathway Commons

OR7C2 is affected by benzo[a]pyrene [PMID 27901495]; crocidolite asbestos [PMID 17331233].